Organism: Xanthomonas oryzae pv. oryzae (strain PXO99A)

Sub-pathway: L-kynurenine from L-tryptophan
Step 1 of 2: Tryptophan 2,3-dioxygenase, gene kynA (PXO_04220), UniProt B2SM13, EC 1.13.11.11
  L-tryptophan + O2 = N-formyl-L-kynurenine [RHEA:24536]
  Cofactors: heme
  Evidence for the pathway: by sequence model

Pathway: L-tryptophan degradation via kynurenine pathway (amino-acid degradation) in Xanthomonas oryzae pv. oryzae (strain PXO99A).
